CHRM1
Organism: Homo sapiens
Protein name: Muscarinic acetylcholine receptor M1

Receptors in cell-cell communication lists:
1. GNAI2 (Guanine nucleotide-binding protein G(i) subunit alpha-2): listed by Baccin 2019 (via LIANA), OmniPath ligrecextra; most lists have ligand and receptor the other way round; PMID 16189514, 8190105